1-acyl-sn-glycero-3-phosphoserine (Saccharomyces cerevisiae): relations recorded in KEGG
These relations were computed from reaction records, so a cited paper may support only one of the underlying steps.

1-acyl-sn-glycero-3-phosphoserine is used to produce Phosphatidylserine; Phosphatidylserine [PMID 18287005, 18458083, 18772128]; coenzyme A [PMID 18287005, 18458083, 18772128].
1-acyl-sn-glycero-3-phosphoserine reacts with acyl-CoA [PMID 18287005, 18458083, 18772128].